# AT3G07960, phosphatidylinositol-4-phosphate 5-kinase 6 (Arabidopsis thaliana)

Lipid-related gene in the LIPID MAPS Proteome Database (LMP010803). Gene ID 819987. UniProt Q9SFB8.

Similarity: Contains PIPK domain.
GO function: 1-phosphatidylinositol-4-phosphate 5-kinase activity (IEA); ATP binding (IEA)
Domains: MORN motif; Phosphatidylinositol-4-phosphate 5-kinase; Phosphatidylinositol-4-phosphate 5-kinase, C-terminal; Phosphatidylinositol-4-phosphate 5-kinase, N-terminal domain; Phosphatidylinositol-4-phosphate 5-kinase, core; Phosphatidylinositol-4-phosphate 5-kinase, core, subgroup; Phosphatidylinositol-4-phosphate 5-kinase, plant